Drug: Butenafine (INN)
KEGG drug D07596

Properties
* Formula: C23H27N
* Exact mass: 317.2144
* Mol weight: 317.47

Efficacy
* Antifungal, Ergosterol biosynthesis inhibitor

Targets
* squalene epoxidase

Pathways of the targets
* Steroid biosynthesis (ko00100)

Classification
* Anatomical Therapeutic Chemical (ATC) classification > D DERMATOLOGICALS > D01 ANTIFUNGALS FOR DERMATOLOGICAL USE > D01A ANTIFUNGALS FOR TOPICAL USE > D01AE Other antifungals for topical use > D01AE23 Butenafine
* Risk category of Japanese OTC drugs > Designated second-class OTC drugs > Inorganic and organic chemicals > Butenafine
* Risk category of Japanese OTC drugs > Second-class OTC drugs > Inorganic and organic chemicals > Butenafine
* Antimicrobials > Antifungals > Ergosterol biosynthesis inhibitor > Other ergosterol biosynthesis inhibitor

Comment
* Benzylamine derivative
* Same as: C08067
* ATC code: D01AE23
* Chemical structure group: DG00378
* Product (DG00378): D01093<JP>

Cross-references
* CAS: 101828-21-1
* PubChem: 51091907
* LigandBox: D07596
* NIKKAJI: J276.436I
